4-dehydro-tetracenomycin C (cpd33954) in ModelSEED biochemistry

formula C23H18O11, charge 0, mass 470.389; SMILES COC(=O)c1c(OC)cc2cc3c(c(O)c2c1C)C(=O)[C@]1(O)C(=O)C=C(OC)C(=O)[C@]1(O)C3=O; InChIKey VZEZVFWCUKQYDT-DHIUTWEWSA-N

MetaCyc CPD-19400

Formed in:
- H2O + tetracenomycin A2 epoxyquinone <=> 4-dehydro-tetracenomycin C (rxn45873)
Consumed in:
- NADPH + H+ + 4-dehydro-tetracenomycin C <=> NADP + Tetracenomycin C (rxn48499)